A human disease entry

Genes:
* FGFR3 (fibroblast growth factor receptor 3)

The disease described above: Thanatophoric dysplasia
KEGG disease H01750
Category: Congenital malformation

Thanatophoric dysplasia (TD) is a congenital skeletal dysplasia characterized by marked underdevelopment of the skeletal system and short-limb dwarfism. It is the most common form of lethal skeletal dysplasia syndromes. Two types of TD have been described. Type I TD (TDI) is associated with curved and short femurs. The shortness of the bones in type II TD (TDII) is not as significant as in TDI. TDII is characterized by straight femurs and cloverleaf skull deformity. Other features common to type I and type II include short ribs, narrow thorax, macrocephaly, distinctive facial features, brachydactyly, hypotonia, and redundant skin folds along the limbs. Most affected infants die of respiratory insufficiency shortly after birth. Both TDI and TDII are caused by heterozygous fibroblast growth factor receptor 3 (FGFR3) missense mutations. Its incidence is 1 in 20 000 to 50 000 births and it is an autosomal dominant condition. The mutation in most TD cases is de novo.

Parent group:
* FGFR3-related short limb skeletal dysplasia

Classification:
* Human diseases in ICD-11 classification > 20 Developmental anomalies > Multiple developmental anomalies or syndromes > LD24  Syndromes with skeletal anomalies as a major feature

Comment:
* TDI is known to arise because of five different mutations, all involving the substitution of an amino acid with a cysteine in FGFR3: Arg248Cys, Ser249Cys, Gly370Cys, Ser371Cys, and Tyr373Cys.
* See also H00505 FGFR3-related short limb skeletal dysplasias.

Cross-references:
* ICD-11: LD24.02
* MeSH: D013796
* OMIM: 187600 187601

References:
* Karczeski B and Cutting GR. Thanatophoric Dysplasia GeneReviews (1993)
* Pannier S et al. Thanatophoric dysplasia caused by double missense FGFR3 mutations. Am J Med Genet A 149A:1296-301 (2009) doi:10.1002/ajmg.a.32880
* Del Piccolo N et al. Effect of thanatophoric dysplasia type I mutations on FGFR3 dimerization. Biophys J 108:272-8 (2015) doi:10.1016/j.bpj.2014.11.3460
* Gulasi S et al. A case of thanatophoric dysplasia type 2: a novel mutation. J Clin Res Pediatr Endocrinol 7:73-6 (2015) doi:10.4274/jcrpe.1703
